Role of Notch-2 signaling pathway in pathophysiology of diabetic macrovasculopathy
Inhibition of Notch Signaling Alleviated Diabetic Macrovasculopathy in an In Vitro Model . Kuo-Li Pan, et al. Acta Cardiol Sin. 2020 Sep;36(5):503-513. PMC7490614, SF2

Candidate Homo sapiens genes, from OCR of the figure and alias matching: NOTCH2, NOTCH4, NOTCH1, NOTCH3
